BI in Saccharomyces cerevisiae S288C
Subsystem of OptFlux repository model iTO977, a genome-scale metabolic model of Saccharomyces cerevisiae S288C. It holds 1 reaction and 1 gene.

1. Glucose-6-phosphate 1-dehydrogenase (ZWF1), EC 1.1.1.49
   alpha-D-glucose 6-phosphate_C6H13O9P + NADP(+)_C21H28N7O17P3 ⇌ 6-O-phosphono-D-glucono-1,5-lactone_C6H11O9P + NADPH_C21H30N7O17P3  (cytoplasm)
   Genes: ZWF1